Organism: Methanosarcina acetivorans (strain ATCC 35395 / DSM 2834 / JCM 12185 / C2A)

Sub-pathway: 2-hydroxy-3-oxobutyl phosphate from D-ribulose 5-phosphate
Step 1 of 1: 3,4-dihydroxy-2-butanone 4-phosphate synthase, gene ribB (MA_0548), UniProt Q8TT89, EC 4.1.99.12
  D-ribulose 5-phosphate = (2S)-2-hydroxy-3-oxobutyl phosphate + formate + H(+) [RHEA:18457]
  Cofactors: Mg(2+), Mn(2+)
  Function: Catalyzes the conversion of D-ribulose 5-phosphate to formate and 3,4-dihydroxy-2-butanone 4-phosphate.
  Evidence for the pathway: by sequence model

Sub-pathway: riboflavin from 2-hydroxy-3-oxobutyl phosphate and 5-amino-6-(D-ribitylamino)uracil
Step 1 of 2: 6,7-dimethyl-8-ribityllumazine synthase, gene ribH (MA_1818), UniProt Q8TPT7, EC 2.5.1.78
  (2S)-2-hydroxy-3-oxobutyl phosphate + 5-amino-6-(D-ribitylamino)uracil = 6,7-dimethyl-8-(1-D-ribityl)lumazine + phosphate + 2 H2O + H(+) [RHEA:26152]
  Evidence for the pathway: by sequence model

Pathway: riboflavin biosynthesis (cofactor biosynthesis) in Methanosarcina acetivorans (strain ATCC 35395 / DSM 2834 / JCM 12185 / C2A).
